Cell Junctions
Organism: Homo sapiens
Source: HPA subcellular, main location

Members (86):
ACOT13, ADAM22, AMOT, AMOTL2, AOPEP, ARPC1A, C11orf52, CALCR, CCDC88C, CDC42SE1, CDH10, CDH17, CGNL1, CHCHD7, CLDN18, CLDN3, CLDN9, CMTR2, COBLL1, CRB3, DLG5, DNAJC18, DOC2A, DPPA5, DSG2, DSP, EDA2R, ESAM, FAT3, FGFR2, FIBCD1, FLVCR1, GJB4, GJB6, HCAR2, HCAR3, HLA-DPB1, HYCC2, IFITM2, IGSF11, IREB2, LDLRAD3, LNX1, LRP2, LYSET, MAGI1, MAGI3, MARVELD2, MEIOC, MPP7
MPZL2, MTHFR, MUC3A, NHS, PARD3B, PATJ, PGLYRP2, PKP2, PKP3, PKP4, PLEKHA6, PLEKHG4, PLEKHG6, PTPRK, RAB3B, RGS19, SAMD4A, SCAMP1, SEMA4B, SHKBP1, SLC26A9, SLC2A11, SLC38A6, SLC9A2, SLCO4A1, SLIT3, SORBS3, SRCIN1, TCAF1, TJP1, TMEM186, TNK1, TRO, TSSK4, VCAM1, VPS13B